Network: Regulation of GF-RTK-RAS-ERK signaling pathway, adaptor proteins
KEGG network element N01595, Homo sapiens
Type: Reference

Definition:
(PTPN11,SHC,GAB,GRB2) -> SOS

Steps:
1) (PTPN11,SHC,GAB,GRB2) ((PTPN11, (SHC1, SHC2, SHC3, SHC4), (GAB1, GAB2), GRB2)) activates SOS (SOS1, SOS2).

Genes:
* PTPN11; protein tyrosine phosphatase non-receptor type 11 (GeneID 5781)
* SHC1; SHC adaptor protein 1 (GeneID 6464)
* SHC2; SHC adaptor protein 2 (GeneID 25759)
* SHC3; SHC adaptor protein 3 (GeneID 53358)
* SHC4; SHC adaptor protein 4 (GeneID 399694)
* GAB1; GRB2 associated binding protein 1 (GeneID 2549)
* GAB2; GRB2 associated binding protein 2 (GeneID 9846)
* GRB2; growth factor receptor bound protein 2 (GeneID 2885)
* SOS1; SOS Ras/Rac guanine nucleotide exchange factor 1 (GeneID 6654)
* SOS2; SOS Ras/Rho guanine nucleotide exchange factor 2 (GeneID 6655)

Network maps:
* MAPK signaling (nt06526)

Pathways:
* Ras signaling pathway (hsa04014)

References:
* Niogret C et al. SHP-2 in Lymphocytes' Cytokine and Inhibitory Receptor Signaling. Front Immunol 10:2468 (2019) doi:10.3389/fimmu.2019.02468
* Pudewell S and Ahmadian MR. Spotlight on Accessory Proteins: RTK-RAS-MAPK Modulators as New Therapeutic Targets. Biomolecules 11:895 (2021) doi:10.3390/biom11060895
